JUN: innate immunity interactions
Curated in InnateDB. Organism: Homo sapiens.

ABL1 interacts with JUN (physical association). coimmunoprecipitation, T cell, T-lymphocyte cell line, PMID 18619508; affinity chromatography technology, PMID 19818398; affinity chromatography technology, PMID 18619508
ACHE interacts with JUN (physical association; ACHE dna). chromatin immunoprecipitation assays, epithelial cell, embryonic kidney cell line, PMID 18385943
ATF2 interacts with JUN (physical association). coimmunoprecipitation, PMID 10327051; anti bait coimmunoprecipitation, peripheral blood mononuclear cell, PMID 18641343; affinity chromatography technology, PMID 8027667; affinity chromatography technology, PMID 10207054
ATF3 interacts with JUN (physical association). chromatin immunoprecipitation assay, epithelial cell, mammary epithelial cell line, PMID 27751807
BCL2A1 interacts with JUN (physical association; BCL2A1 dna). unspecified method, PMID 12665576; chromatin immunoprecipitation assays, T cell, T-lymphocyte cell line, PMID 12665576
BECN1 interacts with JUN (transcriptional regulation; BECN1 dna). chromatin immunoprecipitation assay, epithelial cell, hepatoma cell line, PMID 19060920
CAMP interacts with JUN (transcriptional regulation; CAMP dna). electrophoretic mobility supershift assay, epithelial cell, colonic adenocarcinoma cell line, PMID 19531482; affinity chromatography technology, epithelial cell, colonic adenocarcinoma cell line, PMID 19531482; chromatin immunoprecipitation assays, epithelial cell, colonic adenocarcinoma cell line, PMID 19531482
CCND1 physically interacts with JUN (physical interaction; CCND1 dna). chromatin immunoprecipitation assays, epithelial cell, colorectal cancer cell line, PMID 17146436
CREB1 interacts with JUN (physical association). anti bait coimmunoprecipitation, peripheral blood mononuclear cell, PMID 18641343; affinity chromatography technology, PMID 2138276
CREBBP interacts with JUN (physical association). anti bait coimmunoprecipitation, kidney cell line, PMID 17296604; affinity chromatography technology, PMID 9786917; affinity chromatography technology, PMID 17296604
CREBBP physically interacts with JUN (physical interaction). gst pull down, PMID 9659924; pull down, PMID 9659924; pull down, PMID 9786917; pull down, PMID 10327051
CSF2 interacts with JUN (transcriptional regulation; CSF2 dna). electrophoretic mobility supershift assay, T cell, T-lymphocyte cell line, PMID 9190901
CTNNB1 physically interacts with JUN (physical interaction). chromatin immunoprecipitation assays, epithelial cell, colorectal cancer cell line, PMID 16007074; coimmunoprecipitation, epithelial cell, liver cancer cell, PMID 17146436; gst pull down, PMID 17146436
CXCR4 interacts with JUN (physical association). chromatin immunoprecipitation assay, epithelial cell, breast adenocarcinoma cell line, PMID 17130833
Complex of 3 interactors (physical association). affinity chromatography technology, PMID 11980644; anti bait coimmunoprecipitation, smooth muscle cell, tracheal smooth muscle, PMID 21268080; affinity chromatography technology, PMID 21268080
Complex of 3 interactors (physical association). anti tag coimmunoprecipitation, epithelial cell, cervical cancer cell line, PMID 18671972
Complex of 3 interactors (physical association). bimolecular fluorescence complementation, fibroblast, kidney, PMID 18535250
Complex of 3 interactors (physical association). chromatin immunoprecipitation assay, smooth muscle cell, tracheal smooth muscle, PMID 21268080
Complex of 3 interactors (physical association). pull down, PMID 20557936
Complex of 3 interactors (physical association; JUN as transcription factor, SELE as promoter; SELE dna). affinity chromatography technology, endothelial cell, umbilical vein endothelial cell line, PMID 9006914
Complex of 3 interactors (physical association; MMP13 dna). chromatin immunoprecipitation assay, epithelial cell, mammary epithelial cell line, PMID 27751807
EGR1 interacts with JUN (physical association; JUN dna). chromatin immunoprecipitation array, monocyte, peripheral blood, PMID 19374776
ELF1 interacts with JUN (physical association). anti bait coimmunoprecipitation, T cell, peripheral blood mononuclear cell, PMID 7648395
FOS interacts with JUN (physical association; FOS dna). chromatin immunoprecipitation assays, peripheral blood mononuclear cell, PMID 18641343
FOS interacts with JUN (physical association; FOS dna). unspecified method, PMID 18823978; unspecified method, PMID 18848838; coimmunoprecipitation, T cell, T-lymphocyte cell line, PMID 18619508; affinity chromatography technology, PMID 11431474; affinity chromatography technology, PMID 20410304; two hybrid, PMID 8617242; affinity chromatography technology, PMID 16055710; affinity chromatography technology, PMID 23602568
GCLC interacts with JUN (physical association; GCLC dna). chromatin immunoprecipitation assays, hepatocyte, hepatoma cell line, PMID 19666106
GZMB interacts with JUN (physical association). electrophoretic mobility shift assay, peripheral blood mononuclear cell, PMID 9857074
IFNB1 interacts with JUN (physical association; IFNB1 dna). affinity chromatography technology, kidney cell line, PMID 17652396; chromatin immunoprecipitation assays, epithelial cell, cervical cancer cell line, PMID 10848607
IFNG interacts with JUN (physical association). chromatin immunoprecipitation assays, T cell, peripheral blood mononuclear cell, PMID 15522880; unspecified method, PMID 18641343; affinity chromatography technology, peripheral blood mononuclear cell, PMID 18641343; chromatin immunoprecipitation assays, peripheral blood mononuclear cell, PMID 18641343
IFNG interacts with JUN (physical association; IFNG dna). chromatin immunoprecipitation assays, T cell, peripheral blood mononuclear cell, PMID 15522880; unspecified method, PMID 18641343; affinity chromatography technology, peripheral blood mononuclear cell, PMID 18641343; chromatin immunoprecipitation assays, peripheral blood mononuclear cell, PMID 18641343
IKBKG interacts with JUN (physical association). anti tag coimmunoprecipitation, epithelial cell, embryonic kidney cell line, PMID 18080803
IL13 interacts with JUN (physical association; IL13 dna). chromatin immunoprecipitation assay, CD4-positive, alpha-beta T cell, umbilical cord, PMID 21989417
IL1B physically interacts with JUN (physical interaction). chromatin immunoprecipitation assays, erythroblast, erythroleukemia cell line, PMID 17283046; chromatin immunoprecipitation assays, monocyte, monocytic leukemia cell line, PMID 18566416
IL2 interacts with JUN (physical association; IL2 dna). electrophoretic mobility supershift assay, mononuclear cell, peripheral blood, PMID 9590239; electrophoretic mobility shift assay, T cell, T-lymphocyte cell line, PMID 9065434; chromatin immunoprecipitation assay, T cell, T-lymphocyte cell line, PMID 20557936
IL4 interacts with JUN (physical association; IL4 dna). chromatin immunoprecipitation assay, CD4-positive, alpha-beta T cell, umbilical cord, PMID 21989417
IL8 interacts with JUN (physical association). chromatin immunoprecipitation assays, epithelial cell, eye, PMID 19064995; electrophoretic mobility supershift assay, epithelial cell, eye, PMID 19064995; unspecified method, PMID 19064995; affinity chromatography technology, osteosarcoma cell line, PMID 18198374; chromatin immunoprecipitation assay, keratinocyte, keratinocyte cell line, PMID 27856305
IL8 interacts with JUN (physical association; IL8 dna). chromatin immunoprecipitation assays, epithelial cell, eye, PMID 19064995; electrophoretic mobility supershift assay, epithelial cell, eye, PMID 19064995; unspecified method, PMID 19064995; affinity chromatography technology, osteosarcoma cell line, PMID 18198374; chromatin immunoprecipitation assay, keratinocyte, keratinocyte cell line, PMID 27856305
IL8 physically interacts with JUN (physical interaction; IL8 dna). electrophoretic mobility supershift assay, epithelial cell, gastric cancer cell line, PMID 15057743
IRAK3 interacts with JUN (physical association). chromatin immunoprecipitation assay, bronchial epithelial cell, bronchial epithelium, PMID 22154382
ITGAX interacts with JUN (physical association). unspecified method, PMID 8649434; electrophoretic mobility supershift assay, monocyte, histiocytic lymphoma cell, PMID 12576324
ITGAX interacts with JUN (transcriptional regulation). electrophoretic mobility supershift assay, myeloblast, promyelocytic leukemia cell line, PMID 8649434
JUN interacts with ATF3 (physical association). coimmunoprecipitation, PMID 1827203; coimmunoprecipitation, PMID 10327051; affinity chromatography technology, PMID 14667575; affinity chromatography technology, PMID 20304822; affinity chromatography technology, PMID 8622660; anti bait coimmunoprecipitation, epithelial cell, mammary epithelial cell line, PMID 27751807
JUN interacts with CCL14 (physical association). electrophoretic mobility supershift assay, monocyte, histiocytic lymphoma cell, PMID 16364464; chromatin immunoprecipitation assay, monocyte, histiocytic lymphoma cell, PMID 16364464
JUN interacts with GCLM (physical association; GCLM dna). chromatin immunoprecipitation assays, hepatocyte, hepatoma cell line, PMID 19666106
JUN interacts with IL11 (physical association). electrophoretic mobility supershift assay, alveolar cell, PMID 9488674; cross-linking study, PMID 15546613
JUN interacts with KPNA2 (physical association). pull down, epithelial cell, embryonic kidney cell line, PMID 21988832; affinity chromatography technology, PMID 21988832
JUN interacts with NOX4 (physical association; NOX4 dna). chromatin immunoprecipitation assay, fibroblast, lung cell line, PMID 24560583
JUN interacts with PPP1R15A (physical association; PPP1R15A dna). chromatin immunoprecipitation assay, epithelial cell, neuroblastoma cell line, PMID 25204313
JUN interacts with PTGS2 (physical association; PTGS2 dna). affinity chromatography technology, epithelial cell, embryonic kidney cell line, PMID 20042607
JUN interacts with PTGS2 (transcriptional regulation; PTGS2 dna). chromatin immunoprecipitation assay, epithelial cell, urinary bladder cancer cell line, PMID 21790943
JUN interacts with TNF (physical association; TNF dna). unspecified method, PMID 9566900; chromatin immunoprecipitation assay, monocyte, peripheral blood, PMID 16199883
JUN interacts with YTHDC2 (physical association; YTHDC2 dna). chromatin immunoprecipitation assay, hepatocyte, hepatoma cell, PMID 24269672
JUN physically associates with JUN (physical association). unspecified method, PMID 8355696; unspecified method, PMID 10022869; unspecified method, PMID 12446786; chromatin immunoprecipitation assay, lymphoma cell line, PMID 12208876; chromatin immunoprecipitation assay, epithelial cell, medullary breast carcinoma cell, PMID 20102612
JUN physically interacts with MAPK8 (physical interaction). gst pull down, PMID 8654373; biophysical, PMID 8137421; protein kinase assay, PMID 18003900; enzymatic study, PMID 16740711; pull down, PMID 16983342; enzymatic study, PMID 8586671; two hybrid, PMID 8621542; pull down, PMID 12052834; pull down, PMID 8586671; pull down, PMID 11479302; enzymatic study, PMID 14633987; enzymatic study, PMID 9207092; enzymatic study, PMID 9774977; pull down, PMID 10419510; enzymatic study, PMID 10419510; pull down, PMID 8137421; enzymatic study, PMID 8137421; affinity chromatography technology, PMID 12167088; enzymatic study, PMID 19270716; enzymatic study, PMID 9692890; enzymatic study, PMID 16157600; enzymatic study, PMID 15958389; enzymatic study, PMID 14572659; enzymatic study, PMID 14701799; enzymatic study, PMID 18922473; enzymatic study, PMID 15299005; enzymatic study, PMID 12185592; enzymatic study, PMID 9575168; enzymatic study, PMID 19527717; enzymatic study, PMID 11108663; enzymatic study, PMID 14517282; enzymatic study, PMID 20732415; enzymatic study, PMID 12228228; enzymatic study, PMID 16434970; enzymatic study, PMID 14612408; enzymatic study, PMID 9808624; enzymatic study, PMID 16533805; enzymatic study, PMID 12963725; enzymatic study, PMID 15749833; enzymatic study, PMID 22110360; enzymatic study, PMID 20133937; enzymatic study, PMID 15590691; enzymatic study, PMID 22327296; enzymatic study, PMID 10962563; enzymatic study, PMID 18957422; pull down, PMID 22327296; two hybrid, PMID 17875713; enzymatic study, PMID 19910486; enzymatic study, PMID 11278395; pull down, PMID 8001819; pull down, PMID 8654373; enzymatic study, PMID 12697749; enzymatic study, PMID 15677475; enzymatic study, PMID 8654373; enzymatic study, PMID 16166642; enzymatic study, PMID 8846788; enzymatic study, PMID 17363973; pull down, PMID 16007099; enzymatic study, PMID 16549498; enzymatic study, PMID 16007099; enzymatic study, PMID 16824735; enzymatic study, PMID 8001819; enzymatic study, PMID 10747973; enzymatic study, PMID 13130464; enzymatic study, PMID 16291755; enzymatic study, PMID 17189706; enzymatic study, PMID 11907583; enzymatic study, PMID 18003900; enzymatic study, PMID 23816567; affinity chromatography technology, PMID 16007099; unspecified method, PMID 16061178; unspecified method, PMID 9374537; unspecified method, PMID 9020136
JUN physically interacts with SELE (physical interaction; JUN as transcription factor, SELE as promoter; SELE dna). affinity chromatography technology, endothelial cell, umbilical vein endothelial cell line, PMID 9006914
JUN physically interacts with SPI1 (physical interaction). pull down, PMID 12091339; pull down, PMID 10411939; pull down, PMID 9681824
MAPK10 physically interacts with JUN (physical interaction). in-gel kinase assay, PMID 16007099; gst pull down, PMID 8654373; biochemical, PMID 1922387; affinity chromatography technology, PMID 12167088; enzymatic study, PMID 19527717; pull down, PMID 8654373; enzymatic study, PMID 8654373; enzymatic study, PMID 16007099; enzymatic study, PMID 16824735; pull down, PMID 22327296; two hybrid, PMID 21988832; unspecified method, PMID 16007099
MAPK10 physically interacts with JUN (physical interaction; MAPK10 as enzyme, JUN as enzyme target). in-gel kinase assay, PMID 16007099; gst pull down, PMID 8654373; biochemical, PMID 1922387; affinity chromatography technology, PMID 12167088; enzymatic study, PMID 19527717; pull down, PMID 8654373; enzymatic study, PMID 8654373; enzymatic study, PMID 16007099; enzymatic study, PMID 16824735; pull down, PMID 22327296; two hybrid, PMID 21988832; unspecified method, PMID 16007099
MAPK9 physically interacts with JUN (physical interaction). gst pull down, T cell, T-lymphocyte cell line, PMID 8001819; gst pull down, PMID 8654373; enzymatic study, PMID 8945519; affinity chromatography technology, PMID 12167088; enzymatic study, PMID 8985011; enzymatic study, PMID 19527717; enzymatic study, PMID 16533805; enzymatic study, PMID 10490605; enzymatic study, PMID 8001819; pull down, PMID 8654373; enzymatic study, PMID 17189706; enzymatic study, PMID 16824735; enzymatic study, PMID 8654373; pull down, PMID 8001819; enzymatic study, PMID 11278395; enzymatic study, PMID 12788955; two hybrid, PMID 17875713; enzymatic study, PMID 19910486; unspecified method, PMID 16061178; unspecified method, PMID 9155018
MMP13 interacts with JUN (physical association; MMP13 dna). unspecified method, PMID 15084595; unspecified method, PMID 11469472; chromatin immunoprecipitation assays, epithelial cell, osteosarcoma cell line, PMID 11689447
NFATC2 physically interacts with JUN (physical interaction). pull down, PMID 20557936
NFE2L2 interacts with JUN (physical association). coimmunoprecipitation, hepatocyte, hepatoma cell line, PMID 19666106; affinity chromatography technology, PMID 9872330; affinity chromatography technology, PMID 20232342
NFKB1 physically interacts with JUN (physical interaction). gst pull down, PMID 7692236
NFKBIA interacts with JUN (physical association). chromatin immunoprecipitation assay, lymphoma cell line, PMID 12208876
NOS2 interacts with JUN (physical association; NOS2 dna). electrophoretic mobility supershift assay, astrocyte, cerebellum, PMID 12020969
NOS2 physically interacts with JUN (physical interaction; NOS2 dna). electrophoretic mobility supershift assay, epithelial cell, lung cancer cell line, PMID 12788789
NQO2 interacts with JUN (physical association; NQO2 dna). chromatin immunoprecipitation assays, hepatocyte, hepatoma cell line, PMID 19666106
PLA2G4C interacts with JUN (physical association; PLA2G4C dna). chromatin immunoprecipitation assay, bronchial epithelial cell line, PMID 22082005
PLK3 interacts with JUN (physical association). coimmunoprecipitation, corneal epithelial cell, corneal epithelium, PMID 17804415
Phosphorylation of JUN by Mapk8 (phosphorylation; Mapk8 as enzyme, JUN as enzyme target). in-gel kinase assay, embryonic fibroblast cell line, PMID 18617513; in-gel kinase assay, embryonic fibroblast cell line, PMID 11479302
Phosphorylation of JUN by MAPK10 (phosphorylation; MAPK10 as enzyme, JUN as enzyme target). in-gel kinase assay, ovary cell line, PMID 8654373; protein kinase assay, PMID 19527717
Phosphorylation of JUN by MAPK9 (phosphorylation; MAPK9 as enzyme, JUN as enzyme target). in-gel kinase assay, fibroblast, kidney cell line, PMID 11278395; in-gel kinase assay, T cell, T-lymphocyte cell line, PMID 17189706; in-gel kinase assay, ovary cell line, PMID 8654373; protein kinase assay, PMID 19527717
Phosphorylation of JUN by MAPK8 (phosphorylation; MAPK8 as enzyme, JUN as enzyme target). protein kinase assay, PMID 16291755; in-gel kinase assay, PMID 16007099; gst pull down, PMID 16007099; gst pull down, T cell, T-lymphocyte cell line, PMID 8001819; in-gel kinase assay, PMID 16824735; anti tag coimmunoprecipitation, kidney cell line, PMID 12963725; in-gel kinase assay, kidney cell line, PMID 11809792; in-gel kinase assay, ovary cell line, PMID 8654373; in-gel kinase assay, kidney cell line, PMID 18617513; protein kinase assay, PMID 19527717
Phosphorylation of JUN by ABL1 (phosphorylation reaction; ABL1 as enzyme, JUN as enzyme target). in-gel kinase assay, T cell, T-lymphocyte cell line, PMID 18619508
SIRT1 interacts with JUN (physical association). affinity chromatography technology, PMID 20042607; affinity chromatography technology, PMID 18823944; affinity chromatography technology, PMID 23382074
TCF7L2 physically interacts with JUN (physical interaction). chromatin immunoprecipitation assays, epithelial cell, colorectal cancer cell line, PMID 16007074
TCL1A interacts with JUN (physical association). coimmunoprecipitation, lymphocyte, Burkitt lymphoma cell line, PMID 19064921; affinity chromatography technology, PMID 19064921; anti bait coimmunoprecipitation, PMID 19064921
TGFBR2 interacts with JUN (physical association). electrophoretic mobility shift assay, epithelial cell, pancreatic ductal carcinoma cell, PMID 11741970